GCN5 (SGD:S000003484)
GO-CAM causal activity model. Organism: Saccharomyces cerevisiae S288C.

Annotated activities:
- GCN5 has histone H3 acetyltransferase activity [PMID 18458063]
- GCN5 has histone H3K56ac reader activity [PMID 20126658]
- GCN5 has histone H4K12ac reader activity [PMID 20126658]
- GCN5 has histone H4K16ac reader activity [PMID 20126658]
- GCN5 has histone acetyltransferase activity [PMID 8601308]
- GCN5 has histone crotonyltransferase activity [PMID 31699900]
- GCN5 acts in positive regulation of transcription elongation by RNA polymerase II [PMID 19822662]
- GCN5 acts in nucleosome organization (part of cellular response to stress) [PMID 42047951]
- GCN5 acts in chromatin remodeling [PMID 11867538]
- GCN5 acts in chromatin organization [PMID 9674426]
- GCN5 has transcription coregulator activity [PMID 31699900]
Other statements:
- GCN5 (located in chromosome, centromeric region) [PMID 18039853]
- GCN5 (located in cytosol) [PMID 22932476]
- GCN5 (located in nucleus) [PMID 22932476]
- GCN5 (part of ADA complex) [PMID 10490601]
- GCN5 (part of ADA complex) [PMID 7862114]
- GCN5 (part of SAGA complex) [PMID 9224714]
- GCN5 (part of SAGA complex) [PMID 9674426]
- GCN5 (part of SLIK (SAGA-like) complex) [PMID 12446794]